ccpC regulon
Bacillus subtilis 168, CoryneRegNet 7

Regulator gene: BSU_14140, transcriptional repressor of citB and citZ

Targets (3):
Operon starting at BSU_14100
  - ccpC (BSU_14140), transcriptional repressor of citB and citZ: site GGGAGATAAGAAAAACTTATTGATA, experimental (DBTBS), PMID 11985717
- citB (BSU_18000), aconitate hydratase (bifunctional aconitase): site TCATAAGTCGAACTTATTGTATTT and TGATATTTACTTATGTATG, experimental (DBTBS), PMID 10656796
Operon starting at BSU_29140
  - citZ (BSU_29140), citrate synthase II: site ATAATGAGAATAGGCT and TTATAAAAATTTGTTATGTTCTTT, experimental (DBTBS), PMID 10656796, 12100558
